# EGF
Organism: Homo sapiens
Source: Raredon 2019

Ligand -> receptor pairs (+ joins subunits):
1. HBEGF -> EGFR
2. HBEGF -> ERBB4
3. TGFA -> EGFR
4. AREG -> EGFR
5. EREG -> EGFR
6. EREG -> ERBB4

Ligand-side genes: AREG (Amphiregulin); EREG (Proepiregulin); HBEGF (Proheparin-binding EGF-like growth factor); TGFA (Protransforming growth factor alpha)
Receptor genes: EGFR (Epidermal growth factor receptor); ERBB4 (Receptor tyrosine-protein kinase erbB-4)